Itga6 (MGI:MGI:96605)
GO-CAM causal activity model. Organism: Mus musculus.

Annotated activities:
- Itga6 has integrin binding; input Itgb1 [PMID 1833411]
- Itga6 acts causally upstream of or within positive regulation of cell-cell adhesion [PMID 7669058]
- Itga6 acts causally upstream of or within positive regulation of apoptotic process [GO_REF:0000008]
- Itga6 acts causally upstream of or within leukocyte migration (occurs in hippocampus) [PMID 7777057]
- Itga6 acts causally upstream of or within odontogenesis of dentin-containing tooth [PMID 16365040]
- Itga6 acts causally upstream of or within cell adhesion mediated by integrin [PMID 1833411]
- Itga6 acts causally upstream of or within leukocyte migration (occurs in occipital cortex) [PMID 7777057]
- Itga6 acts causally upstream of or within filopodium assembly (occurs in epithelial cell; occurs in lower jaw molar epithelium) [PMID 16365040]
- Itga6 acts causally upstream of or within cell-matrix adhesion (occurs in lower jaw molar epithelium) [PMID 16365040]
- Itga6 acts causally upstream of or within brown fat cell differentiation (results in acquisition of features of adipocyte) [PMID 18492766]
- Itga6 acts causally upstream of or within leukocyte migration (occurs in thymus; results in movement of pro-T cell) [PMID 7621877]
- Itga6 has protein binding; input Pmp22 [PMID 16436605]
- Itga6 has protein binding [PMID 17716972]
- Itga6 has protein binding; input Itgb4 [PMID 16436605]
Other statements:
- Itga6 (located in basal part of cell (part of metanephros)) [PMID 11767049]
- Itga6 (located in basal plasma membrane) [PMID 21464233]
- Itga6 (located in basement membrane (part of pancreas)) [PMID 9524190]
- Itga6 (located in basement membrane (part of salivary gland)) [PMID 9524190]
- Itga6 (located in basolateral plasma membrane (part of epithelial cell; part of rest of otocyst epithelium)) [PMID 11891657]
- Itga6 (located in cell surface (part of 2-cell stage embryo)) [PMID 8306881]
- Itga6 (located in cell surface) [PMID 1833411]
- Itga6 (located in external side of plasma membrane (part of fibroblast)) [PMID 9553049]
- Itga6 (located in external side of plasma membrane (part of monocyte)) [PMID 8557754]
- Itga6 (located in external side of plasma membrane) [PMID 20103531]
- Itga6 (located in hemidesmosome (part of epidermis)) [PMID 22274697]
- Itga6 (located in plasma membrane (part of rest of otocyst epithelium; part of epithelial cell)) [PMID 11891657]
- Itga6 (located in plasma membrane (part of submandibular gland)) [PMID 8409377]
- Itga6 (located in plasma membrane) [PMID 12591243]
- Itga6 (part of integrin complex) [PMID 8707838]